# FAAH, fatty acid amide hydrolase (Arabidopsis thaliana)

Lipid-related gene in the LIPID MAPS Proteome Database (LMP010213). Gene ID 836565. UniProt Q7XJJ7.

Synonyms: AtFAAH; FAAH; fatty acid amide hydrolase
Alternate names: fatty acid amide hydrolase
EC Number: 3.5.1.99
GO function: N-(long-chain-acyl)ethanolamine deacylase activity (IMP); carbon-nitrogen ligase activity, with glutamine as amido-N-donor (IEA)
GO process: N-acylethanolamine metabolic process (IMP); defense response to bacterium (IMP)
GO component: Golgi apparatus (IDA); endoplasmic reticulum (IDA); integral component of membrane (IEA); plasma membrane (IDA); vacuolar membrane (IDA); vacuole (IDA)
Domains: Amidase; Amidase signature domain; Amidase, conserved site